Pathway: chorismate biosynthesis
Organism: Escherichia coli O157:H7

Class: Metabolic intermediate biosynthesis

Sub-pathway: chorismate from D-erythrose 4-phosphate and phosphoenolpyruvate
Step 1 of 7: Phospho-2-dehydro-3-deoxyheptonate aldolase, Phe-sensitive, gene aroG (Z0924), UniProt P0AB92, EC 2.5.1.54
  D-erythrose 4-phosphate + phosphoenolpyruvate + H2O = 7-phospho-2-dehydro-3-deoxy-D-arabino-heptonate + phosphate [RHEA:14717]
  Location: Cytoplasm
  Function: Stereospecific condensation of phosphoenolpyruvate (PEP) and D-erythrose-4-phosphate (E4P) giving rise to 3-deoxy-D-arabino-heptulosonate-7-phosphate (DAHP).
Step 1 of 7: Phospho-2-dehydro-3-deoxyheptonate aldolase, Trp-sensitive, gene aroH (Z2733), UniProt Q8X5W4, EC 2.5.1.54
  D-erythrose 4-phosphate + phosphoenolpyruvate + H2O = 7-phospho-2-dehydro-3-deoxy-D-arabino-heptonate + phosphate [RHEA:14717]
  Location: Cytoplasm
Step 2 of 7: 3-dehydroquinate synthase, gene aroB (Z4742), UniProt Q8X824, EC 4.2.3.4
  7-phospho-2-dehydro-3-deoxy-D-arabino-heptonate = 3-dehydroquinate + phosphate [RHEA:21968]
  Cofactors: NAD(+), Co(2+), Zn(2+)
  Location: Cytoplasm
  Function: Catalyzes the conversion of 3-deoxy-D-arabino-heptulosonate 7-phosphate (DAHP) to dehydroquinate (DHQ).
  Evidence for the pathway: by sequence model
Step 3 of 7: 3-dehydroquinate dehydratase, gene aroD (Z2721), UniProt Q8X5X7, EC 4.2.1.10
  3-dehydroquinate = 3-dehydroshikimate + H2O [RHEA:21096]
  Function: Involved in the third step of the chorismate pathway, which leads to the biosynthesis of aromatic amino acids. Catalyzes the cis-dehydration of 3-dehydroquinate (DHQ) and introduces the first double bond of the aromatic ring to yield 3-dehydroshikimate.
  Evidence for the pathway: by sequence model
Step 4 of 7: Shikimate dehydrogenase (NADP(+)), gene aroE (Z4652), UniProt Q8X8F9, EC 1.1.1.25
  shikimate + NADP(+) = 3-dehydroshikimate + NADPH + H(+) [RHEA:17737]
  Function: Involved in the biosynthesis of the chorismate, which leads to the biosynthesis of aromatic amino acids. Catalyzes the reversible NADPH linked reduction of 3-dehydroshikimate (DHSA) to yield shikimate (SA).
  Evidence for the pathway: by sequence model
Step 4 of 7: Quinate/shikimate dehydrogenase, gene ydiB (Z2720), UniProt Q8X5Y4, EC 1.1.1.282
  L-quinate + NAD(+) = 3-dehydroquinate + NADH + H(+) [RHEA:22364]
  L-quinate + NADP(+) = 3-dehydroquinate + NADPH + H(+) [RHEA:18425]
  shikimate + NADP(+) = 3-dehydroshikimate + NADPH + H(+) [RHEA:17737]
  shikimate + NAD(+) = 3-dehydroshikimate + NADH + H(+) [RHEA:17741]
  Function: The actual biological function of YdiB remains unclear, nor is it known whether 3-dehydroshikimate or quinate represents the natural substrate. Catalyzes the reversible NAD-dependent reduction of both 3-dehydroshikimate (DHSA) and 3-dehydroquinate to yield shikimate (SA) and quinate, respectively. It can use both NAD or NADP for catalysis, however it has higher catalytic efficiency with NAD.
  Evidence for the pathway: by sequence model
Step 5 of 7: Shikimate kinase 1, gene aroK (Z4743), UniProt P0A6D9, EC 2.7.1.71
  shikimate + ATP = 3-phosphoshikimate + ADP + H(+) [RHEA:13121]
  Cofactors: Mg(2+)
  Location: Cytoplasm
  Function: Catalyzes the specific phosphorylation of the 3-hydroxyl group of shikimic acid using ATP as a cosubstrate.
  Evidence for the pathway: by sequence model
Step 5 of 7: Shikimate kinase 2, gene aroL (Z0484), UniProt P0A6E3, EC 2.7.1.71
  shikimate + ATP = 3-phosphoshikimate + ADP + H(+) [RHEA:13121]
  Cofactors: Mg(2+)
  Location: Cytoplasm
  Function: Catalyzes the specific phosphorylation of the 3-hydroxyl group of shikimic acid using ATP as a cosubstrate.
  Evidence for the pathway: by sequence model
Step 6 of 7: 3-phosphoshikimate 1-carboxyvinyltransferase, gene aroA (Z1254), UniProt P0A6D4, EC 2.5.1.19
  3-phosphoshikimate + phosphoenolpyruvate => 5-O-(1-carboxyvinyl)-3-phosphoshikimate + phosphate [RHEA:21256]
  Location: Cytoplasm
  Evidence for the pathway: by sequence model
Step 7 of 7: Chorismate synthase, gene aroC (Z3592), UniProt P63610, EC 4.2.3.5
  5-O-(1-carboxyvinyl)-3-phosphoshikimate = chorismate + phosphate [RHEA:21020]
  Cofactors: FMNH2
  Evidence for the pathway: by sequence model
